Pathway figure: Possible role of AICAR and compound C on the AMPK pathway and on glycolysis in CT-2A and astrocytes under low glucose conditions
Paper: Differential effects of energy stress on AMPK phosphorylation and apoptosis in experimental brain tumor and normal brain. Purna Mukherjee, et al. Mol Cancer. 2008;7:37-37. PMC2397440, F8
Candidate Homo sapiens genes, from OCR of the figure and alias matching: TSC2, MTOR, COMP

Caption: Possible role of AICAR and compound C on the AMPK pathway and on glycolysis in CT-2A and astrocytes under low glucose conditions. AICAR stimulates AMPK phosphorylation and glycolysis by increasing glucose uptake in the cells. Under low glucose conditions, increased AMP/ATP ratio stimulates AMPK and glycolysis both in astrocytes and CT-2A. The presence of an intact TSC2- mTOR signaling pathway in astrocytes helps to reduce protein sysnthesis to conserve energy and thus prevents apoptosis. Sustained mTOR-S6 kinase pathway activity enhances apoptosis in TSC2 deficient CT-2A cells under low glucose conditions. compound C, on the other hand, inhibits AMPK phosphorylation and glycolysis in the cells. Thus, although normal astrocytes downregulate protein synthesis under low glucose conditions as an adaptation to conserve energy for survival, the decrease in glycolytic ATP production due to compound C results in increased apoptosis.
